EC 2.7.1.10: phosphoglucokinase

Other names: glucose-phosphate kinase
Class: Transferases (EC 2.-.-.-) > Transferring phosphorus-containing groups (EC 2.7.-.-) > Phosphotransferases with an alcohol group as acceptor (EC 2.7.1.-)
Reaction catalysed:
- alpha-D-glucose 1-phosphate + ATP = alpha-D-glucose 1,6-bisphosphate + ADP + H(+)
Rhea reactions: alpha-D-glucose 1-phosphate + ATP = alpha-D-glucose 1,6-bisphosphate + ADP + H(+) (RHEA:13377)
